MAP1LC3B: innate immunity interactions
Curated in InnateDB. Organism: Homo sapiens.

- ATF4 interacts with MAP1LC3B (physical association). chromatin immunoprecipitation assay, epithelial cell, colorectal cancer cell line, PMID 20038797
- Cleavage reaction involving MAP1LC3B and ATG4B (cleavage reaction; ATG4B as enzyme, MAP1LC3B as enzyme target). protease assay, PMID 19549685; protease assay, PMID 19322194; nuclear magnetic resonance, PMID 19322194
- Cleavage reaction involving MAP1LC3B and ATG4B (protein cleavage; ATG4B as enzyme, MAP1LC3B as enzyme target). protease assay, epithelial cell, embryonic kidney cell line, PMID 15355958
- FYCO1 interacts with MAP1LC3B (physical association). pull down, epithelial cell, cervical cancer cell line, PMID 20100911; anti tag coimmunoprecipitation, epithelial cell, cervical cancer cell line, PMID 20100911; affinity chromatography technology, PMID 20562859; tandem affinity purification, PMID 24089205
- FYCO1 physically interacts with MAP1LC3B (physical interaction). pull down, PMID 20100911; unspecified method, PMID 23043107
- MAP1B physically interacts with MAP1LC3B (physical interaction). affinity chromatography technology, PMID 17580304
- MAP1LC3B interacts with NBR1 (physical association). pull down, epithelial cell, embryonic kidney cell line, PMID 19250911; pull down, epithelial cell, embryonic kidney cell line, PMID 23022382; affinity chromatography technology, PMID 19250911; affinity chromatography technology, PMID 24879152
- MAP1LC3B interacts with SQSTM1 (physical association). two hybrid, PMID 19250911; pull down, epithelial cell, embryonic kidney cell line, PMID 19250911; pull down, PMID 20452972; affinity chromatography technology, PMID 20562859; two hybrid, PMID 20010802; pull down, epithelial cell, embryonic kidney cell line, PMID 23022382; affinity chromatography technology, PMID 19250911; affinity chromatography technology, PMID 23333919; two hybrid, PMID 21900206; affinity chromatography technology, PMID 24023838; affinity chromatography technology, PMID 24582747; tandem affinity purification, PMID 24089205
- MAP1LC3B physically interacts with SQSTM1 (physical interaction). anti tag coimmunoprecipitation, epithelial cell, cervical cancer cell line, PMID 17580304; gst pull down, PMID 17580304; isothermal titration calorimetry, PMID 20010802; two hybrid, PMID 16169070; two hybrid, PMID 21900206; two hybrid, PMID 19250911; two hybrid, PMID 20010802; pull down, PMID 20010802; pull down, PMID 24582747; two hybrid, PMID 25007327
- MAP1LC3B physically interacts with Sqstm1 (physical interaction). pull down, PMID 18083104
- Nbr1 interacts with MAP1LC3B (physical association). anti tag coimmunoprecipitation, fibroblast, embryonic fibroblast cell line, PMID 19250911
- Sqstm1 interacts with MAP1LC3B (physical association). anti tag coimmunoprecipitation, fibroblast, embryonic fibroblast cell line, PMID 19250911; anti tag coimmunoprecipitation, liver, PMID 18083104
- WDFY3 interacts with MAP1LC3B (physical association). coimmunoprecipitation, fibroblast, PMID 20417604